A KEGG ortholog group

Functional classification
* KEGG Orthology (KO) > Brite Hierarchies > Protein families: signaling and cellular processes > Transporters
* Transporters > ABC transporters, prokaryotic type > ABC-2 type and other transporters > Heterocyst specific transporter

Name of this ortholog: heterocyst glycolipid deposition protein
KEGG ortholog K25172
Symbol: hgdD

Genes in model organisms
* Synechocystis sp. PCC 6803: slr1270

Cross-references
* COG: COG1538
* TC: 1.B.17.2 3.A.1.114

References
* Moslavac S et al. A TolC-like protein is required for heterocyst development in Anabaena sp. strain PCC 7120. J Bacteriol 189:7887-95 (2007) doi:10.1128/JB.00750-07
